# (Gal)3 (Glc)1 (Cer)1
KEGG glycan G03078

Properties:
* Mass: 648.6 (Cer)
* Composition: (Gal)3 (Glc)1 (Cer)1

Cross-references:
* CCSD
* GlyTouCan: G73954OI
* JCGGDB: JCGG-STR024608
* LipidBank: GSG1019
